MNXR191523: demethyllincomycin synthase

Reaction: ergothioneyl-alpha-D-lincosamide + (4-propyl-L-prolyl)-[4-propyl-L-proline-carrier protein] = ergothioneyl-N-demethyllincomycin + a holo-[4-propyl-L-proline-carrier protein] + H(+)
Mass and charge balanced.

The same reaction in each source database:
- MetaCyc RXN-12851 (demethyllincomycin synthase): (4-propyl-L-prolyl)-[4-propyl-L-proline-carrier protein] + ergothioneyl-D-alpha-D-lincosamide => ergothioneyl-N-demethyllincomycin + a holo-[4-propyl-L-proline-carrier protein] + H+
